Reaction: N-Acylsphingosine + Oligoglycosylglucose = Oligoglycosylglucosylceramide + H2O
Not balanced or not checked.
Compounds:
- N-Acylsphingosine (MNXM1105908; keggC:C00195), C19H36NO3*, charge 0, SMILES [*]C(=O)N[C@@H](CO)[C@H](O)/C=C/CCCCCCCCCCCCC
- Oligoglycosylglucose (MNXM725898; keggC:C03018), C6H11O6*, charge 0, SMILES [*]O[C@H]1[C@H](O)[C@@H](O)C(O)O[C@@H]1CO
- Oligoglycosylglucosylceramide (MNXM739050; keggC:C03956), C25H45NO8*2, charge 0, SMILES [*]O[C@H]1[C@H](O)[C@@H](O)C(OC[C@H](NC([*])=O)[C@H](O)/C=C/CCCCCCCCCCCCC)O[C@@H]1CO
- H2O (WATER; mnx:WATER), H2O, charge 0, SMILES [H]O[H]

The same reaction in each source database:
- KEGG: Oligoglycosylglucosylceramide + H2O <=> Oligoglycosylglucose + N-Acylsphingosine

Names: oligoglycosylglucosylceramide glycohydrolase; endoglycosylceramidase
EC numbers: 3.2.1.123 (endoglycosylceramidase)
Source identifiers: KEGG R04118
MetaNetX MNXR148557
